Organism: Homo sapiens
Category: Drug Action

## Compounds and other labels in the diagram
Bortezomib

Pathway: Bortezomib Drug Metabolism Action Pathway (PW144319)